Ortholog: PDZ and LIM domain protein 5/6/7
KEGG ortholog K19867
Symbol: PDLIM5_6_7

[Pathways]
* Cytoskeleton in muscle cells (map04820)

[Diseases]
* Hypertrophic cardiomyopathy (H00292)
* Dilated cardiomyopathy (H00294)
* Myofibrillar myopathies (H00595)
* Left ventricular noncompaction (H01216)

[Functional classification]
* KEGG Orthology (KO) > Brite Hierarchies > Protein families: signaling and cellular processes > Domain-containing proteins not elsewhere classified
* Domain-containing proteins not elsewhere classified > LIM domain-containing proteins > PDZ-LIM family proteins

[Genes in model organisms]
* Homo sapiens (human): PDLIM5, LDB3, PDLIM7
* Mus musculus (house mouse): Ldb3, Pdlim5, Pdlim7
* Drosophila melanogaster (fruit fly): Zasp52
* Caenorhabditis elegans (nematode): alp-1
* Rattus norvegicus (rat): Pdlim7, Ldb3, Pdlim5
* Danio rerio (zebrafish): ldb3b, pdlim7, pdlim5a, ldb3a

[References]
* Faulkner G et al. ZASP: a new Z-band alternatively spliced PDZ-motif protein. J Cell Biol 146:465-75 (1999) doi:10.1083/jcb.146.2.465
* Leung MC et al. Z-band alternatively spliced PDZ motif protein (ZASP) is the major O-linked beta-N-acetylglucosamine-substituted protein in human heart myofibrils. J Biol Chem 288:4891-8 (2013) doi:10.1074/jbc.M112.410316
